microRNA: hsa-miR-585-5p
Species: Homo sapiens
Database: miRTarBase
Content: experimentally tested microRNA to target interactions; genes are those of the organism named

Weak evidence from HITS-CLIP, PMID 23313552 (2):
ZFPM1, CEMIP2

Weak evidence from HITS-CLIP, PMID 23706177 (1):
- MIGA1 (mitoguardin 1)

Weak evidence from HITS-CLIP, PMID 23824327 (11):
- ABCA6 (ATP binding cassette subfamily A member 6)
- ALDOA (aldolase, fructose-bisphosphate A)
- CEP63 (centrosomal protein 63)
- CEP72 (centrosomal protein 72)
- CTTNBP2NL (CTTNBP2 N-terminal like)
- EEA1 (early endosome antigen 1)
- IGF2BP1 (insulin like growth factor 2 mRNA binding protein 1)
- SLC16A9 (solute carrier family 16 member 9)
- SMARCC2 (SWI/SNF related BAF chromatin remodeling complex subunit C2)
- SP140L (SP140 like nuclear body protein)
- ZNF428 (zinc finger protein 428)

Weak evidence from PAR-CLIP, PMID 20371350 (5):
EIF4G2 YY1 CPSF6 CBX6 AUTS8

Weak evidence from PAR-CLIP, PMID 21572407 (6):
- ELOA (elongin A)
- FEM1B (fem-1 homolog B)
- ISG20L2 (interferon stimulated exonuclease gene 20 like 2)
- KLHL15 (kelch like family member 15)
- PTP4A1 (protein tyrosine phosphatase 4A1)
- SH3GLB1 (SH3 domain containing GRB2 like, endophilin B1)

Weak evidence from PAR-CLIP, PMID 22012620 (4):
- ZNF223 (zinc finger protein 223)
- DDAH1 (dimethylarginine dimethylaminohydrolase 1)
- GOLGA7 (golgin A7)
- MAPK14 (mitogen-activated protein kinase 14)

Weak evidence from PAR-CLIP, PMID 22100165 (1):
BTC

Weak evidence from PAR-CLIP, PMID 22291592 (1):
SLC7A5P2

Weak evidence from PAR-CLIP, PMID 23446348 (3):
DEPDC1 DYNLT1 H3C4

Weak evidence from PAR-CLIP, PMID 23592263 (7):
- CALM3 (calmodulin 3)
- CCNT2 (cyclin T2)
- COMMD2 (COMM domain containing 2)
- G2E3 (G2/M-phase specific E3 ubiquitin protein ligase)
- NUFIP2 (nuclear FMR1 interacting protein 2)
- PFKFB2 (6-phosphofructo-2-kinase/fructose-2,6-biphosphatase 2)
- TXNDC16 (thioredoxin domain containing 16)

Weak evidence from PAR-CLIP, PMID 24398324 (1):
- CTC1 (CST telomere replication complex component 1)

Weak evidence from PAR-CLIP, PMID 26701625 (2):
- NLRP9 (NLR family pyrin domain containing 9)
- CCDC127 (coiled-coil domain containing 127)

Weak evidence from PAR-CLIP, PMID 27292025 (2):
SYNGR2 UBE2Q1
